Relations of Homo sapiens GIMAP6 in Comparative Toxicogenomics Database, through Pathway Commons

GIMAP6 is affected by 1-Hydroxypyrene [PMID 21854004]; Arsenic Trioxide [PMID 15761015]; S-(1,2-dichlorovinyl)-L-cysteine [PMID 35811015]; aflatoxin B1 [PMID 27153756]; all-trans-retinoic acid [PMID 33167477]; asbestos [PMID 17297452]; cisplatin [PMID 27594783]; cobalt dichloride [PMID 19320972]; doxorubicin [PMID 29803840]; lipopolysaccharide [PMID 35811015]; nickel atom [PMID 23195993]; paracetamol [PMID 21420995, 26690555]; quercitrin [PMID 25193878].